MNXR147024: L-ornithine:2-oxoglutarate aminotransferase

Reaction: (S)-1-pyrroline-5-carboxylate (MNXM1105060) + H(+) (MNXM1) + L-glutamate (MNXM741173) + H2O (WATER) = 2-oxoglutarate (MNXM1368744) + L-ornithine (MNXM741175)
Mass and charge balanced.
Compounds:
- (S)-1-pyrroline-5-carboxylate (MNXM1105060; chebi:17388), C5H6NO2, charge -1, SMILES O=C([O-])[C@@H]1CCC=N1
- H(+) (MNXM1; mnx:PROTON), H, charge 1, SMILES [H+]
- L-glutamate (MNXM741173; chebi:29985), C5H8NO4, charge -1, SMILES [NH3+][C@@H](CCC(=O)[O-])C(=O)[O-]
- H2O (WATER; mnx:WATER), H2O, charge 0, SMILES [H]O[H]
- 2-oxoglutarate (MNXM1368744; chebi:16810), C5H4O5, charge -2, SMILES O=C([O-])CCC(=O)C(=O)[O-]
- L-ornithine (MNXM741175; chebi:46911), C5H13N2O2, charge 1, SMILES [NH3+]CCC[C@H]([NH3+])C(=O)[O-]
EC numbers: 2.6.1.13 (ornithine aminotransferase); 2.6.1.68 (Deleted entry)

The same reaction in each source database:
- KEGG R00668 (L-ornithine:2-oxoglutarate aminotransferase): L-Ornithine + 2-Oxoglutarate <=> Delta1-Pyrroline-5-carboxylate + L-Glutamate + H2O
- ModelSEED rxn00468 (L-ornithine:2-oxoglutarate aminotransferase; L-ornithine(L-lysine):2-oxoglutarate-aminotransferase; L-ornithine:2-oxoglutarate-aminotransferase; R00668; lysine/ornithine:2-oxoglutarate aminotransferase; ornithine(lysine) aminotransferase; ornithine(lysine) transaminase): 2-Oxoglutarate + Ornithine = H2O + L-Glutamate + H+ + 3,4-Dihydro-2H-Pyrrole-2-carboxylate
- ModelSEED rxn15055 (L-ornithine:2-oxoglutarate aminotransferase; R00668): 2-Oxoglutarate + Ornithine = H2O + L-Glutamate + H+ + 1-Pyrroline-5-carboxylate
